# CHANDRAN_LASER-MICRODISSECTED/LEAF_10FC_UP

Organism: Arabidopsis thaliana
Source: PlantGSEA

Tissue preparation-associated genes. These genes exhibited a ?10-fold change in expression due to tissue preparation (i.e. in parallel scrape (prepared tissue, amplified) vs.whole leaf-amplified (fresh tissue, amplified) samples). These same 107 genes also exhibited a ?10-fold change in expression when laser microdissected (prepared tissue, laser microdissected, amplified) were compared to whole leaf amplified samples (fresh tissue,amplified) as would be expected if their expression difference was due to the tissue preparation method. (Table S1 PubmedID:20018666)

Genes (103):
RRTF1, ATHSP22.0, ATMG00690, AT3G19240, CML37, AT2G07707, Hop3, GolS1, AT3G12050, SRO5, AT3G07090, AT1G53540, AT5G47830, AT2G07725, PDX1.2, AT1G26800, AT3G62260, AT1G62730, AT1G07400, nad6, AT4G27652, MBF1C, AT1G01940, DREB2A, AT5G48570,
nad4L, AT2G07768, AT2G07671, BAG6, ATMG01220, Hsp89.1, ABCI4, ACS6, ATMG00640, FKBP53, FBS1, ATMG00060, HSFA2, AT2G19310, AT4G24380, ATMG01210, AT4G33660, HSA32, HSP21, EGY3, ATMG00070, Fes1A, ASG1, AR192, HSP17.6II,
RLK, AT1G66090, AT1G66500, AT5G35320, AT2G07722, HSP81-2, AT2G20560, HSP101, AT2G07687, HSP17.6A, AT1G03070, ATMG00630, HSP70T-2, HSP23.6-MITO, AT1G10090, Hsp70-2, AT2G07698, HSP17.4, AT2G17660, AT2G29500, AT5G25450, AT2G07675, ATMG01350, cPT4, AT1G56660,
HSP18.2, DER1, AT2G07701, AT5G37670, MTHSC70-2, Cpn60beta2, AT1G71000, AT2G07727, ATERDJ3A, AT1G52560, ATAF1, BAP1, FER3, CLPB4, AT4G27654, SR45a, Hsp70b, AT5G51440, PMZ, HSP90.1, HSP70, AT1G54050, cox2, AT1G30070, ROF1,
AT5G12110, AT1G16040, ATMG01130

Collection: Literature
